1 alpha-hydroxyergocalciferol
Homo sapiens, Comparative Toxicogenomics Database, MeSH C042533

1 alpha-hydroxyergocalciferol results in decreased expression of protein:
- BAX, CCNB1 (PMID 28586017)

1 alpha-hydroxyergocalciferol results in decreased phosphorylation of protein:
- CDKN1A, TP53 (PMID 28586017)

1 alpha-hydroxyergocalciferol results in increased activity of protein:
- VDR (PMID 17997857)

Interactions in context:
- 1 alpha-hydroxyergocalciferol results in decreased expression of and results in decreased phosphorylation of CDK1 protein (PMID 28586017)
- CYP3A4 protein results in increased hydroxylation of 1 alpha-hydroxyergocalciferol (PMID 15005856)

Effects on cell and tissue processes:
- 1 alpha-hydroxyergocalciferol promotes the reaction [sodium arsenite results in increased apoptotic process], in Lymphocytes, Cell Line, Tumor (PMID 28586017)
- 1 alpha-hydroxyergocalciferol results in increased apoptotic process, in Lymphocytes, Cell Line, Tumor (PMID 28586017)
- 1 alpha-hydroxyergocalciferol affects cellular calcium ion homeostasis, in Lymphocytes, Cell Line, Tumor, Intracellular Space (PMID 28586017)
- [1 alpha-hydroxyergocalciferol affects cellular calcium ion homeostasis] which results in increased abundance of Calcium, in Lymphocytes, Cell Line, Tumor, Intracellular Space (PMID 28586017)
- 1 alpha-hydroxyergocalciferol promotes the reaction [sodium arsenite results in decreased cellular metabolic process], in Lymphocytes, Cell Line, Tumor (PMID 28586017)
- [1 alpha-hydroxyergocalciferol affects mitotic cell cycle process] which results in increased G2/M transition of mitotic cell cycle, in Lymphocytes, Cell Line, Tumor (PMID 28586017)
- 1 alpha-hydroxyergocalciferol affects mitotic cell cycle process, in Lymphocytes, Cell Line, Tumor (PMID 28586017)
- [22-hydroxycholesterol results in decreased xenobiotic metabolic process] which results in decreased hydroxylation of 1 alpha-hydroxyergocalciferol, in Placenta, Mitochondria (PMID 24382416)
